HSV-1-mediated antagonism of TLR-dependent, anti-viral pathways
Herpes Simplex Type I (HSV-1) Infection of the Nervous System: Is an Immune Response a Good Thing?. Christopher D. Conrady, et al. J Neuroimmunol. ;220(1-2):1-9. PMC2835842, Figure 1

Mechanisms of HSV-1-mediated antagonism of TLR-dependent, anti-viral pathways. TLR-3 signals in a MYD88-independent manner to induce interferon production, while TLR-9 activates inflammatory cytokines and interferons through a MYD88-dependent pathway in response to HSV-1 infection. HSV-1 blocks ND10 accumulation in the nucleus, PKR activity, and Jak/STAT signaling with a cumulative effect that renders the infected cell highly susceptible to viral replication.

Candidate Homo sapiens genes, from OCR of the figure and alias matching: TLR3, TLR9, MYD88, RNASEL, IRF3, TRAF6
